An enzyme

Reaction
cellobiose + acceptor = cellobiono-1,5-lactone + reduced acceptor

Reactions in KEGG
Cellobiose + Quinone <=> Cellobiono-1,5-lactone + Hydroquinone (R02365)
Cellobiose + Quinone <=> G10590 + Hydroquinone (R06247)
Cellobiose + Oxygen <=> Cellobiono-1,5-lactone + Hydrogen peroxide (R01442)
Cellobiose + Acceptor <=> Cellobiono-1,5-lactone + Reduced acceptor (R01443)
Cellobiose + Oxygen <=> G10590 + Hydrogen peroxide (R06244)
Cellobiose + Acceptor <=> G10590 + Reduced acceptor (R06246)

Substrates
cellobiose; acceptor

Products
cellobiono-1,5-lactone; reduced acceptor

The enzyme described above: cellobiose dehydrogenase (acceptor)
EC 1.1.99.18
Class: Oxidoreductases > Acting on the CH-OH group of donors > With unknown physiological acceptors
Systematic name: cellobiose:acceptor 1-oxidoreductase
Also called: cellobiose dehydrogenase; cellobiose oxidoreductase; Phanerochaete chrysosporium cellobiose oxidoreductase; CBOR; cellobiose oxidase; cellobiose:oxygen 1-oxidoreductase; CDH; cellobiose:(acceptor) 1-oxidoreductase

Comment
Also acts, more slowly, on cello-oligosaccharides, lactose and D-glucosyl-1,4-beta-D-mannose. The enzyme from the white rot fungus Phanerochaete chrysosporium is unusual in having two redoxin domains, one containing a flavin and the other a protoheme group. It transfers reducing equivalents from cellobiose to two types of redox acceptor: two-electron oxidants, including redox dyes, benzoquinones, and molecular oxygen, and one-electron oxidants, including semiquinone species, iron(II) complexes, and the model acceptor cytochrome c [9]. 2,6-Dichloroindophenol can act as acceptor in vitro.

Orthologs
cellobiose dehydrogenase (acceptor) (CDH, K19069)

History
EC 1.1.99.18 created 1983, modified 2002 (EC 1.1.5.1 created 1983, incorporated 2002, EC 1.1.3.25 created 1986, incorporated 2005)

References
Coudray MR et al. Characterization of a cellobiose dehydrogenase in the cellulolytic fungus Sporotrichum (Chrysosporium) thermophile. Biochem J 203:277-84 (1982) PMID:7103940
Dekker RFH. Induction and characterization of a cellobiose dehydrogenase produced by a species of Monilia. J Gen Microbiol 120:309-316 (1980)
Dekker RFH. Cellobiose dehydrogenase produced by Monilia sp. Methods Enzymol 160:454-463 (1988)
Habu N et al. Release of the FAD domain from cellobiose oxidase by proteases from cellulolytic cultures of Phanerochaete chrysosporium. FEBS Lett 327:161-4 (1993) PMID:8392950
Baminger U et al. Purification and characterization of cellobiose dehydrogenase from the plant pathogen Sclerotium (Athelia) rolfsii. Appl Environ Microbiol 67:1766-74 (2001) PMID:11282631
Hallberg BM et al. Crystal structure of the flavoprotein domain of the extracellular flavocytochrome cellobiose dehydrogenase. J Mol Biol 315:421-34 (2002) PMID:11786022
Ayers AR et al. Cellobiose oxidase, purification and partial characterization of a hemoprotein from Sporotrichum pulverulentum. Eur J Biochem 90:171-81 (1978) PMID:710416
Ayers AR and Eriksson KE. Cellobiose oxidase from Sporotrichum pulverulentum. Methods Enzymol 89 Pt D:129-35 (1982) PMID:7144569
Mason MG et al. The heme domain of cellobiose oxidoreductase: a one-electron reducing system. Biochim Biophys Acta 1604:47-54 (2003) PMID:12686420
